OptFlux repository model iTZ479: Spermidine Biosynthesis
Organism: Thermotoga maritima MSB8
3 reactions and 2 genes.

1. Ornithine Decarboxylase, EC 4.1.1.17
   H+ + Ornithine -> CO2 + Putrescine  (cytoplasm)
   Genes: TM_1873

2. spermidine synthase, EC 2.5.1.16
   S-Adenosylmethioninamine + Putrescine -> 5-Methylthioadenosine + H+ + Spermidine  (cytoplasm)
   Genes: TM_0654

3. spermine synthase, EC 2.5.1.16, 2.5.1.22
   S-Adenosylmethioninamine + Spermidine -> 5-Methylthioadenosine + H+ + Spermine  (cytoplasm)

Genes: TM_1873, TM_0654